igfbp2a (ZFIN:ZDB-GENE-000125-12)
Organism: Danio rerio
Type: Gene Ontology causal activity model

Annotated activities:
- igfbp2a has insulin-like growth factor binding [DOI:10.2331/fishsci.68.sup1_765]
- igfbp2a acts causally upstream of or within negative regulation of multicellular organism growth [DOI:10.2331/fishsci.68.sup1_765, ZFIN:ZDB-PUB-040611-2]
- igfbp2a acts causally upstream of or within heart development [PMID 15618288]
- igfbp2a acts causally upstream of or within angiogenesis [PMID 15618288]
- igfbp2a acts causally upstream of or within negative regulation of cell population proliferation [DOI:10.2331/fishsci.68.sup1_765]